Organism: Homo sapiens
Source: OmniPath curated transcription factor targets

Targets, with the resources that list them (1):
- NEDD4L (NEDD4 like E3 ubiquitin protein ligase): CollecTRI, TRRUST; PMID 8649367

Transcription factor: SUPT3H (SPT3 homolog, SAGA and STAGA complex component)
